Reaction class: C1b-C1x:C1c+O1a+*+*-*+*+N1y+N1y:*-*
KEGG reaction class RC02958 (atom-type changes at the reaction centre, the different atoms and the matched atoms)

Substrate-product pairs:
L-Serine / 5,10-Methylenetetrahydromethanopterin

Reactions:
L-Serine + 5,6,7,8-Tetrahydromethanopterin <=> 5,10-Methylenetetrahydromethanopterin + Glycine + H2O (R09099)

Pathways:
Methane metabolism (rn00680)
Metabolic pathways (rn01100)
Microbial metabolism in diverse environments (rn01120)

Orthologs:
glycine hydroxymethyltransferase [EC:2.1.2.1] (K00600)
